P2rx1 (purinergic receptor P2X 1)
Rattus norvegicus, PhosphoSitePlus regulatory sites

Protein type: Channel, ligand-gated; Membrane protein, integral; Membrane protein, multi-pass
UniProt: P47824

Modified sites with a known effect (1):
- T18 phosphorylation: AFFFEYDtPRMVLVR | domain P2X_receptor | function: activity, induced | note: T18A and T19N mutations abolishes receptor current. | PMID 14614959
